Wdr35 (MGI:MGI:1921932)
Organism: Mus musculus
Type: Gene Ontology causal activity model

Annotated activities:
- Wdr35 acts causally upstream of or within cellular response to leukemia inhibitory factor [expression pattern: PMID 20439489]
- Wdr35 acts causally upstream of or within intraciliary retrograde transport [sequence orthology: GO_REF:0000008]
Other statements:
- Wdr35 (part of intraciliary transport particle A (part of fibroblast)) [direct assay: PMID 20889716]